Olfr727 (MGI:MGI:3030561)
GO-CAM causal activity model. Organism: Mus musculus.

Annotated activities:
- Or4k15 acts causally upstream of or within sensory perception of smell [sequence alignment: PMID 14611657]
- Or4k15 acts causally upstream of or within G protein-coupled receptor signaling pathway [sequence alignment: PMID 14611657]
- Or4k15 has olfactory receptor activity [sequence alignment: PMID 14611657]
Other statements:
- Or4k15 (located in membrane) [sequence alignment: PMID 14611657]